Proposed metabolic pathways for acrylate detoxification
Molecular Insight into the Acryloyl-CoA Hydration by AcuH for Acrylate Detoxification in Dimethylsulfoniopropionate-Catabolizing Bacteria. Hai-Yan Cao, et al. Front Microbiol. 2017;8:2034. PMC5651017, FIGURE 1

Proposed metabolic pathways for acrylate detoxification. The left is the AcuN-AcuK pathway in Halomonas sp. HTNK1 (; ), and the right is the PrpE-AcuI pathway in Ruegeria pomeroyi DSS-3 (; ).

Candidate Homo sapiens genes, from OCR of the figure and alias matching: MFAP1
